Compound: Azadirachtin A
KEGG compound C08748
Also called: Azadirachtin

[Properties]
* Formula: C35H44O16
* Exact mass: 720.2629
* Mol weight: 720.71

[Reactions]
* Euphol <=> Azadirachtin A (R08377)

[Pathways]
* Biosynthesis of various alkaloids (map00996)
* Biosynthesis of terpenoids and steroids (map01062)

[Classification]
* Lipids > PR  Prenol lipids > PR01 Isoprenoids > PR0106 C30 isoprenoids (triterpenes) > PR010610 Apotirucallane triterpenoids

[Cross-references]
* CAS: 11141-17-6
* PubChem: 10941
* LIPIDMAPS: LMPR0106100001
* KNApSAcK: C00003698
* NIKKAJI: J649.024G
